MetaCyc pathway: catechol degradation II (meta-cleavage pathway)

11 reactions in ModelSEED biochemistry, ordered through shared intermediates.

1. rxn00171 | acetaldehyde:NAD+ oxidoreductase (CoA-acetylating) | NAD + CoA + Acetaldehyde <=> NADH + Acetyl-CoA + H+ | EC 1.2.1.10; dG'0 -4.9 +/- 0.6 kcal/mol (openTECR)
2. rxn00540 | 4-hydroxy-2-oxopentanoate pyruvate-lyase (acetaldehyde-forming) | Pyruvate + Acetaldehyde <=> 4-Hydroxy-2-oxovalerate | EC 4.1.3.39; dG'0 -2.4 +/- 0.5 kcal/mol (eQuilibrator)
3. rxn46208 | unnamed reaction | 4-Hydroxy-2-oxovalerate <=> H2O + (2Z)-2-hydroxypenta-2,4-dienoate | dG'0 5.1 +/- 0.5 kcal/mol (eQuilibrator)
4. rxn00587 | Catechol:oxygen 2,3-oxidoreductase (decyclizing) | O2 + Catechol => H+ + 2-Hydroxymuconic semialdehyde | EC 1.13.11.2
5. rxn01993 | 2-Hydroxymuconate semialdehyde:NAD+ 6-oxidoreductase | H2O + NAD + 2-Hydroxymuconic semialdehyde => NADH + 2 H+ + 2-Hydroxymuconate | EC 1.2.1.32, 1.2.1.85; dG'0 -8.9 +/- 0.4 kcal/mol (eQuilibrator)
6. rxn24985 | 4-oxalocrotonate tautomerase | (2Z)-5-oxohex-2-enedioate <=> 2-Hydroxymuconate | EC 5.3.2.-; dG'0 3.9 +/- 0.2 kcal/mol (eQuilibrator)
7. rxn18926 | 4-oxalocrotonate carboxy-lyase | H+ + (2Z)-5-oxohex-2-enedioate => CO2 + 2-keto-4-pentenoate | EC 4.1.1.77
8. rxn17400 | 2-keto-4-pentenoate (vinylpyruvate)hydratase | H2O + 2-keto-4-pentenoate <=> 4-Hydroxy-2-oxovalerate | EC 4.2.1.80; dG'0 -0.6 +/- 0.4 kcal/mol (eQuilibrator)
9. rxn23401 | RXN-13120.c | (2Z,4E)-2-hydroxyhexa-2,4-dienedioate <=> (3E)-2-oxohex-3-enedioate | dG'0 -3.9 +/- 0.2 kcal/mol (eQuilibrator)
10. rxn48231 | unnamed reaction | H+ + (3E)-2-oxohex-3-enedioate => CO2 + (2Z)-2-hydroxypenta-2,4-dienoate
11. rxn40789 | unnamed reaction | H2O + NAD + 2-Hydroxymuconic semialdehyde => NADH + 2 H+ + (2Z,4E)-2-hydroxyhexa-2,4-dienedioate | EC 1.2.1.85; dG'0 -8.9 +/- 0.4 kcal/mol (eQuilibrator)

Classes: Benzoate Degradation; Catechol Degradation; Toluene Degradation; Aromatic Compound Degradation; Degradation/Utilization/Assimilation

Contained in: meta cleavage pathway of aromatic compounds; toluene degradation IV (aerobic) (via catechol); superpathway of aerobic toluene degradation; superpathway of aromatic compound degradation via 2-hydroxypentadienoate

Contains: 2-hydroxypenta-2,4-dienoate degradation; catechol degradation to 2-hydroxypentadienoate II